Pathway figure: Gut Microbiota Regulation of AHR Signaling in Liver Disease
Paper: Gut Microbiota Regulation of AHR Signaling in Liver Disease. Baohong Wang, et al. Biomolecules. 2022 Sep;12(9):1244. PMC9496174, F1
Possible Homo sapiens genes, matched automatically to the figure's text: AHR, SRC, AIP, ARNT, AHRR, AIR

Caption: The cellular Aryl hydrocarbon receptor (AHR) signaling pathway. Once the different agonists bind to the AHR receptor, conformational changes in the complex appeared, leading to the activation of AHR, nuclear translocation, and a series of the downstream gene expression, which plays an important role in the inflammation-related diseases. Abbreviations: HSP90,90 kDa heat shock protein; AIP, AHR-interacting protein; ARNT, AHR nuclear translocator; XREs, xenobiotic response elements; AHRR, aryl hydrocarbon receptor repressor; CYP, Cytochrome P450.
